Organism: Butyrivibrio fibrisolvens

Member: Galactose-1-phosphate uridylyltransferase, gene galT, UniProt P45981, EC 2.7.7.12
  alpha-D-galactose 1-phosphate + UDP-alpha-D-glucose = alpha-D-glucose 1-phosphate + UDP-alpha-D-galactose [RHEA:13989]
  Location: Cytoplasm

Pathway: galactose metabolism (carbohydrate metabolism) in Butyrivibrio fibrisolvens.
